methyl-beta-cyclodextrin
Canis lupus familiaris, Comparative Toxicogenomics Database, MeSH C108732

Interactions in context:
- methyl-beta-cyclodextrin promotes the reaction [mastoparan results in increased secretion of HEXB protein] (PMID 21671308)
